Pyridoxal 5'-phosphate biosynthesis in Brevibacillus brevis (strain 47 / JCM 6285 / NBRC 100599)

Class: Cofactor biosynthesis

Member: Pyridoxal 5'-phosphate synthase subunit PdxT, gene pdxT (BBR47_00170), UniProt C0ZH53, EC 4.3.3.6, 3.5.1.2
  aldehydo-D-ribose 5-phosphate + D-glyceraldehyde 3-phosphate + L-glutamine = pyridoxal 5'-phosphate + L-glutamate + phosphate + 3 H2O + H(+) [RHEA:31507]
  L-glutamine + H2O = L-glutamate + NH4(+) [RHEA:15889]
  Evidence for the pathway: by sequence model
